potassium voltage-gated channel delayed-rectifier subfamily S member 3
KEGG ortholog K04933
Symbol: KCNS3, KV9.3

Functional classification:
KEGG Orthology (KO) > Brite Hierarchies > Protein families: signaling and cellular processes > Ion channels
Ion channels > Voltage-gated cation channels > Potassium channel, voltage-gated (Kv)

Genes in model organisms:
Homo sapiens (human): KCNS3
Mus musculus (house mouse): Kcns3
Rattus norvegicus (rat): Kcns3
Danio rerio (zebrafish): kcns3b, kcns3a

Cross-references:
GO: 0005251
TC: 1.A.1.2.15

References:
Shepard AR and Rae JL. Electrically silent potassium channel subunits from human lens epithelium. Am J Physiol 277:C412-24 (1999) doi:10.1152/ajpcell.1999.277.3.C412
